Fenitrothion (part 1 of 3)
Rattus norvegicus, Comparative Toxicogenomics Database, MeSH D005278

Fenitrothion results in increased expression of protein:
- Casp3, Gfap (PMID 31173782)
- Il1b, Tnf (PMID 30639957)
- Il6, Tp53 (PMID 34968465)
- Bax (PMID 32034696)
- Cd68 (PMID 30578656)
- Gpt (PMID 34802538)

Fenitrothion results in decreased expression of mRNA:
- Cat, Hsd17b3, Hsd3b2, Nr5a1, Sod1 (PMID 26264430)
- Bcl2 (PMID 31173782)
- Gsta4 (PMID 30639957)
- Pon1 (PMID 32572764)
- Sirt1 (PMID 34968465)

Fenitrothion results in increased expression of mRNA:
- Bax, Tp53 (PMID 31173782)
- Casp9, Cdkn1a (PMID 33393722)
- Casp3 (PMID 32034696)
- Cyp1a1 (PMID 30639957)
- Cyp1a2 (PMID 34802538)
- Jkamp (PMID 34968465)

Fenitrothion results in decreased activity of protein:
- Cat, Pon1 (PMID 32572764)
- Ache (PMID 30639957)
- Gsr (PMID 32034696)

Fenitrothion results in decreased expression of protein:
- Cat, Gsr (PMID 30578656)
- Ache (PMID 31173782)
- Pla2g3 (PMID 29292090)

Fenitrothion results in increased secretion of protein:
- Il2, Tnf (PMID 31173782)
- Fshb (PMID 30578656)

Fenitrothion results in increased activity of protein:
- Cat (PMID 32034696)
- Gsr (PMID 33393722)

Fenitrothion results in decreased secretion of protein:
- Lhb (PMID 26264430)

Interactions in context:
- Acetylcysteine inhibits the reaction [Fenitrothion results in decreased activity of ACHE protein] (PMID 30639957)
- Acetylcysteine inhibits the reaction [Fenitrothion results in decreased expression of ACHE protein] (PMID 31173782)
- Quercetin inhibits the reaction [Fenitrothion results in decreased activity of ACHE protein] (PMID 32034696, 33439051)
- Acetylcysteine inhibits the reaction [Fenitrothion results in increased expression of BAX mRNA] (PMID 31173782)
- Fenitrothion promotes the reaction [Vehicle Emissions results in increased expression of BAX mRNA] (PMID 32572764)
- Plant Preparations inhibits the reaction [Fenitrothion promotes the reaction [Vehicle Emissions results in increased expression of BAX mRNA]] (PMID 32572764)
- Plant Preparations inhibits the reaction [Fenitrothion results in increased expression of BAX mRNA] (PMID 32572764)
- Plant Preparations inhibits the reaction [Vehicle Emissions promotes the reaction [Fenitrothion results in increased expression of BAX mRNA]] (PMID 32572764)
- Quercetin inhibits the reaction [Fenitrothion results in increased expression of BAX mRNA] (PMID 32034696)
- Quercetin inhibits the reaction [Fenitrothion results in increased expression of BAX protein] (PMID 32034696, 33439051)
- Vehicle Emissions promotes the reaction [Fenitrothion results in increased expression of BAX mRNA] (PMID 32572764)
- Acetylcysteine inhibits the reaction [Fenitrothion results in decreased expression of BCL2 mRNA] (PMID 31173782)
- Fenitrothion promotes the reaction [Vehicle Emissions results in decreased expression of BCL2 mRNA] (PMID 32572764)
- Plant Preparations inhibits the reaction [Fenitrothion promotes the reaction [Vehicle Emissions results in decreased expression of BCL2 mRNA]] (PMID 32572764)
- Plant Preparations inhibits the reaction [Fenitrothion results in decreased expression of BCL2 mRNA] (PMID 32572764)
- Plant Preparations inhibits the reaction [Vehicle Emissions promotes the reaction [Fenitrothion results in decreased expression of BCL2 mRNA]] (PMID 32572764)
- Vehicle Emissions promotes the reaction [Fenitrothion results in decreased expression of BCL2 mRNA] (PMID 32572764)
- Acetylcysteine inhibits the reaction [Fenitrothion results in increased expression of CASP3 protein] (PMID 31173782)
- Fenitrothion promotes the reaction [[Vehicle Emissions results in increased abundance of Particulate Matter] which results in increased expression of CASP3 mRNA] (PMID 33393722)
- Fenitrothion promotes the reaction [Vehicle Emissions results in increased expression of CASP3 mRNA] (PMID 32572764)
- Plant Preparations inhibits the reaction [Fenitrothion promotes the reaction [[Vehicle Emissions results in increased abundance of Particulate Matter] which results in increased expression of CASP3 mRNA]] (PMID 33393722)
- Plant Preparations inhibits the reaction [Fenitrothion promotes the reaction [Vehicle Emissions results in increased expression of CASP3 mRNA]] (PMID 32572764)
- Plant Preparations inhibits the reaction [Fenitrothion results in increased expression of CASP3 mRNA] (PMID 32572764, 33393722)
- Plant Preparations inhibits the reaction [Vehicle Emissions promotes the reaction [Fenitrothion results in increased expression of CASP3 mRNA]] (PMID 32572764)
- Plant Preparations inhibits the reaction [[Vehicle Emissions results in increased abundance of Particulate Matter] promotes the reaction [Fenitrothion results in increased expression of CASP3 mRNA]] (PMID 33393722)
- Quercetin inhibits the reaction [Fenitrothion results in increased expression of CASP3 mRNA] (PMID 32034696)
- Quercetin inhibits the reaction [Fenitrothion results in increased expression of CASP3 protein] (PMID 32034696, 33439051)
- Resveratrol inhibits the reaction [Fenitrothion results in increased expression of CASP3 mRNA] (PMID 34968465)
- Vehicle Emissions promotes the reaction [Fenitrothion results in increased expression of CASP3 mRNA] (PMID 32572764)
- [Vehicle Emissions results in increased abundance of Particulate Matter] promotes the reaction [Fenitrothion results in increased expression of CASP3 mRNA] (PMID 33393722)
- Fenitrothion promotes the reaction [[Vehicle Emissions results in increased abundance of Particulate Matter] which results in increased expression of CASP9 mRNA] (PMID 33393722)
- Plant Preparations inhibits the reaction [Fenitrothion promotes the reaction [[Vehicle Emissions results in increased abundance of Particulate Matter] which results in increased expression of CASP9 mRNA]] (PMID 33393722)
- Plant Preparations inhibits the reaction [Fenitrothion results in increased expression of CASP9 mRNA] (PMID 33393722)
- Plant Preparations inhibits the reaction [[Vehicle Emissions results in increased abundance of Particulate Matter] promotes the reaction [Fenitrothion results in increased expression of CASP9 mRNA]] (PMID 33393722)
- Quercetin inhibits the reaction [Fenitrothion results in increased expression of CASP9 mRNA] (PMID 33439051)
- Resveratrol inhibits the reaction [Fenitrothion results in increased expression of CASP9 mRNA] (PMID 34968465)
- [Vehicle Emissions results in increased abundance of Particulate Matter] promotes the reaction [Fenitrothion results in increased expression of CASP9 mRNA] (PMID 33393722)
- Curcumin inhibits the reaction [Fenitrothion results in decreased activity of CAT protein] (PMID 34802538)
- Fenitrothion promotes the reaction [Potassium Dichromate results in decreased expression of CAT protein] (PMID 30578656)
- Fenitrothion promotes the reaction [[Vehicle Emissions results in increased abundance of Particulate Matter] which results in decreased activity of CAT protein] (PMID 33393722)
- Plant Extracts inhibits the reaction [Fenitrothion promotes the reaction [Potassium Dichromate results in decreased expression of CAT protein]] (PMID 30578656)
- Plant Extracts inhibits the reaction [Fenitrothion results in decreased expression of CAT protein] (PMID 30578656)
- Plant Extracts inhibits the reaction [Potassium Dichromate promotes the reaction [Fenitrothion results in decreased expression of CAT protein]] (PMID 30578656)
- Plant Preparations inhibits the reaction [Fenitrothion promotes the reaction [[Vehicle Emissions results in increased abundance of Particulate Matter] which results in decreased activity of CAT protein]] (PMID 33393722)
- Plant Preparations inhibits the reaction [Fenitrothion results in decreased activity of CAT protein] (PMID 32572764, 33393722)
- Plant Preparations inhibits the reaction [Vehicle Emissions promotes the reaction [Fenitrothion results in decreased activity of CAT protein]] (PMID 32572764)
- Plant Preparations inhibits the reaction [[Vehicle Emissions results in increased abundance of Particulate Matter] promotes the reaction [Fenitrothion results in decreased activity of CAT protein]] (PMID 33393722)
- Potassium Dichromate promotes the reaction [Fenitrothion results in decreased expression of CAT protein] (PMID 30578656)
- Quercetin inhibits the reaction [Fenitrothion results in decreased activity of CAT protein] (PMID 33439051)
- Quercetin inhibits the reaction [Fenitrothion results in decreased expression of CAT mRNA] (PMID 26264430)
- Quercetin inhibits the reaction [Fenitrothion results in increased activity of CAT protein] (PMID 32034696)
- Resveratrol inhibits the reaction [Fenitrothion results in increased activity of CAT protein] (PMID 34968465)
- Vehicle Emissions promotes the reaction [Fenitrothion results in decreased activity of CAT protein] (PMID 32572764)
- [Vehicle Emissions results in increased abundance of Particulate Matter] promotes the reaction [Fenitrothion results in decreased activity of CAT protein] (PMID 33393722)
- [Fenitrothion co-treated with Potassium Dichromate] results in increased expression of CD68 protein (PMID 30578656)
- Plant Extracts inhibits the reaction [[Fenitrothion co-treated with Potassium Dichromate] results in increased expression of CD68 protein] (PMID 30578656)
- Plant Extracts inhibits the reaction [Fenitrothion results in increased expression of CD68 protein] (PMID 30578656)
- Fenitrothion promotes the reaction [[Vehicle Emissions results in increased abundance of Particulate Matter] which results in increased expression of CDKN1A mRNA] (PMID 33393722)
- Plant Preparations inhibits the reaction [Fenitrothion promotes the reaction [[Vehicle Emissions results in increased abundance of Particulate Matter] which results in increased expression of CDKN1A mRNA]] (PMID 33393722)
- Plant Preparations inhibits the reaction [Fenitrothion results in increased expression of CDKN1A mRNA] (PMID 33393722)
- Plant Preparations inhibits the reaction [[Vehicle Emissions results in increased abundance of Particulate Matter] promotes the reaction [Fenitrothion results in increased expression of CDKN1A mRNA]] (PMID 33393722)
- [Vehicle Emissions results in increased abundance of Particulate Matter] promotes the reaction [Fenitrothion results in increased expression of CDKN1A mRNA] (PMID 33393722)
- Acetylcysteine inhibits the reaction [Fenitrothion results in increased expression of CYP1A1 mRNA] (PMID 30639957)
- Curcumin inhibits the reaction [Fenitrothion results in increased expression of CYP1A1 mRNA] (PMID 34802538)
- Curcumin inhibits the reaction [Fenitrothion results in increased expression of CYP1A2 mRNA] (PMID 34802538)
- Fenitrothion promotes the reaction [Potassium Dichromate results in increased secretion of FSHB protein] (PMID 30578656)
- Plant Extracts inhibits the reaction [Fenitrothion promotes the reaction [Potassium Dichromate results in increased secretion of FSHB protein]] (PMID 30578656)
- Plant Extracts inhibits the reaction [Fenitrothion results in increased secretion of FSHB protein] (PMID 30578656)
- Plant Extracts inhibits the reaction [Potassium Dichromate promotes the reaction [Fenitrothion results in increased secretion of FSHB protein]] (PMID 30578656)
- Potassium Dichromate promotes the reaction [Fenitrothion results in increased secretion of FSHB protein] (PMID 30578656)
- Acetylcysteine inhibits the reaction [Fenitrothion results in increased expression of GFAP protein] (PMID 31173782)
- Curcumin inhibits the reaction [Fenitrothion results in increased expression of GPT protein] (PMID 34802538)
- Curcumin inhibits the reaction [Fenitrothion results in decreased activity of GSR protein] (PMID 34802538)
- Fenitrothion promotes the reaction [Potassium Dichromate results in decreased expression of GSR protein] (PMID 30578656)
- Fenitrothion promotes the reaction [[Vehicle Emissions results in increased abundance of Particulate Matter] which results in increased activity of GSR protein] (PMID 33393722)
- Plant Extracts inhibits the reaction [Fenitrothion promotes the reaction [Potassium Dichromate results in decreased expression of GSR protein]] (PMID 30578656)
- Plant Extracts inhibits the reaction [Fenitrothion results in decreased expression of GSR protein] (PMID 30578656)
- Plant Extracts inhibits the reaction [Potassium Dichromate promotes the reaction [Fenitrothion results in decreased expression of GSR protein]] (PMID 30578656)
- Plant Preparations inhibits the reaction [Fenitrothion promotes the reaction [[Vehicle Emissions results in increased abundance of Particulate Matter] which results in increased activity of GSR protein]] (PMID 33393722)
- Plant Preparations inhibits the reaction [Fenitrothion results in increased activity of GSR protein] (PMID 33393722)
- Plant Preparations inhibits the reaction [[Vehicle Emissions results in increased abundance of Particulate Matter] promotes the reaction [Fenitrothion results in increased activity of GSR protein]] (PMID 33393722)
- Potassium Dichromate promotes the reaction [Fenitrothion results in decreased expression of GSR protein] (PMID 30578656)
- Resveratrol inhibits the reaction [Fenitrothion results in decreased expression of GSR protein] (PMID 34968465)
- [Vehicle Emissions results in increased abundance of Particulate Matter] promotes the reaction [Fenitrothion results in increased activity of GSR protein] (PMID 33393722)
- Acetylcysteine inhibits the reaction [Fenitrothion results in decreased expression of GSTA4 mRNA] (PMID 30639957)
- Quercetin inhibits the reaction [Fenitrothion results in decreased expression of HSD17B3 mRNA] (PMID 26264430)
- Quercetin inhibits the reaction [Fenitrothion results in decreased expression of HSD3B2 mRNA] (PMID 26264430)
- Acetylcysteine inhibits the reaction [Fenitrothion results in increased expression of IL1B protein] (PMID 30639957)
- Resveratrol inhibits the reaction [Fenitrothion results in increased expression of IL1B protein] (PMID 34968465)
- Acetylcysteine inhibits the reaction [Fenitrothion results in increased secretion of IL2 protein] (PMID 31173782)
- Resveratrol inhibits the reaction [Fenitrothion results in increased expression of IL6 protein] (PMID 34968465)
- Resveratrol inhibits the reaction [Fenitrothion results in increased expression of JKAMP mRNA] (PMID 34968465)
- Quercetin inhibits the reaction [Fenitrothion results in decreased secretion of LHB protein] (PMID 26264430)
- Quercetin inhibits the reaction [Fenitrothion results in decreased expression of NR5A1 mRNA] (PMID 26264430)
- Fenitrothion promotes the reaction [Vehicle Emissions results in decreased activity of PON1 protein] (PMID 32572764)
- Fenitrothion promotes the reaction [Vehicle Emissions results in decreased expression of PON1 mRNA] (PMID 32572764)
- Plant Preparations inhibits the reaction [Fenitrothion promotes the reaction [Vehicle Emissions results in decreased activity of PON1 protein]] (PMID 32572764)
- Plant Preparations inhibits the reaction [Fenitrothion promotes the reaction [Vehicle Emissions results in decreased expression of PON1 mRNA]] (PMID 32572764)
- Plant Preparations inhibits the reaction [Fenitrothion results in decreased activity of PON1 protein] (PMID 32572764)
- Plant Preparations inhibits the reaction [Fenitrothion results in decreased expression of PON1 mRNA] (PMID 32572764)
- Plant Preparations inhibits the reaction [Vehicle Emissions promotes the reaction [Fenitrothion results in decreased activity of PON1 protein]] (PMID 32572764)
- Plant Preparations inhibits the reaction [Vehicle Emissions promotes the reaction [Fenitrothion results in decreased expression of PON1 mRNA]] (PMID 32572764)
- Quercetin inhibits the reaction [Fenitrothion results in decreased expression of PON1 mRNA] (PMID 33439051)
- Vehicle Emissions promotes the reaction [Fenitrothion results in decreased activity of PON1 protein] (PMID 32572764)
- Vehicle Emissions promotes the reaction [Fenitrothion results in decreased expression of PON1 mRNA] (PMID 32572764)
- Resveratrol inhibits the reaction [Fenitrothion results in decreased expression of SIRT1 mRNA] (PMID 34968465)
- Quercetin inhibits the reaction [Fenitrothion results in decreased expression of SOD1 mRNA] (PMID 26264430)
- Acetylcysteine inhibits the reaction [Fenitrothion results in increased expression of TNF protein] (PMID 30639957)
- Acetylcysteine inhibits the reaction [Fenitrothion results in increased secretion of TNF protein] (PMID 31173782)
- Resveratrol inhibits the reaction [Fenitrothion results in increased expression of TNF protein] (PMID 34968465)
- Acetylcysteine inhibits the reaction [Fenitrothion results in increased expression of TP53 mRNA] (PMID 31173782)
- Fenitrothion promotes the reaction [[Vehicle Emissions results in increased abundance of Particulate Matter] which results in increased expression of TP53 mRNA] (PMID 33393722)
- Plant Preparations inhibits the reaction [Fenitrothion promotes the reaction [[Vehicle Emissions results in increased abundance of Particulate Matter] which results in increased expression of TP53 mRNA]] (PMID 33393722)
- Plant Preparations inhibits the reaction [Fenitrothion results in increased expression of TP53 mRNA] (PMID 33393722)
- Plant Preparations inhibits the reaction [[Vehicle Emissions results in increased abundance of Particulate Matter] promotes the reaction [Fenitrothion results in increased expression of TP53 mRNA]] (PMID 33393722)
- Quercetin inhibits the reaction [Fenitrothion results in increased expression of TP53 mRNA] (PMID 33439051)
- Resveratrol inhibits the reaction [Fenitrothion results in increased expression of TP53 protein] (PMID 34968465)
- [Vehicle Emissions results in increased abundance of Particulate Matter] promotes the reaction [Fenitrothion results in increased expression of TP53 mRNA] (PMID 33393722)

Effects on cell and tissue processes:
- Acetylcysteine inhibits the reaction [Fenitrothion results in increased apoptotic chromosome condensation], in Brain (PMID 31173782)
- Fenitrothion results in increased apoptotic chromosome condensation, in Brain (PMID 31173782)
- Fenitrothion affects brain development, in Fetus, Cerebral Cortex (PMID 32034696)
- Quercetin inhibits the reaction [Fenitrothion affects brain development], in Fetus, Cerebral Cortex (PMID 32034696)
- Fenitrothion results in increased cardiac muscle hypertrophy, in Fetus, Myocytes, Cardiac (PMID 32572764)
- Fenitrothion results in increased cardiac muscle hypertrophy, in Myocardium (PMID 34968465)
- Plant Preparations inhibits the reaction [[Fenitrothion co-treated with Vehicle Emissions] results in increased cardiac muscle hypertrophy], in Fetus, Myocytes, Cardiac (PMID 32572764)
- Plant Preparations inhibits the reaction [Fenitrothion results in increased cardiac muscle hypertrophy], in Fetus, Myocytes, Cardiac (PMID 32572764)
- Resveratrol inhibits the reaction [Fenitrothion results in increased cardiac muscle hypertrophy], in Myocardium (PMID 34968465)
- [Vehicle Emissions co-treated with Fenitrothion] results in increased cardiac muscle hypertrophy, in Fetus, Myocytes, Cardiac (PMID 32572764)
- Fenitrothion promotes the reaction [[Vehicle Emissions results in increased abundance of Particulate Matter] which results in increased cellular response to DNA damage stimulus], in Fetus, Kidney (PMID 33393722)
- Fenitrothion promotes the reaction [Vehicle Emissions results in increased cellular response to DNA damage stimulus], in Fetus, Myocardium (PMID 32572764)
- Fenitrothion results in increased cellular response to DNA damage stimulus, in Fetus, Myocardium (PMID 32572764)
- Fenitrothion results in increased cellular response to DNA damage stimulus, in Fetus, Kidney (PMID 33393722)
- Plant Preparations inhibits the reaction [Fenitrothion promotes the reaction [[Vehicle Emissions results in increased abundance of Particulate Matter] which results in increased cellular response to DNA damage stimulus]], in Fetus, Kidney (PMID 33393722)
- Plant Preparations inhibits the reaction [Fenitrothion promotes the reaction [Vehicle Emissions results in increased cellular response to DNA damage stimulus]], in Fetus, Myocardium (PMID 32572764)
- Plant Preparations inhibits the reaction [Fenitrothion results in increased cellular response to DNA damage stimulus], in Fetus, Myocardium (PMID 32572764)
